Reaction: 8-methylnonanoyl-coA + H(+) + ADP + phosphate = 8-methyl Nonanoic acid + ATP + CoA
Mass and charge balanced.
Compounds:
- 8-methylnonanoyl-coA (MNXM1132335; metacycM:CPD-23343), C31H50N7O17P3S, charge -4, SMILES CC(C)CCCCCCC(=O)SCCNC(=O)CCNC(=O)[C@H](O)C(C)(C)COP(=O)([O-])OP(=O)([O-])OC[C@H]1O[C@@H](N2C=NC3=C2N=CN=C3N)[C@H](O)[C@@H]1OP(=O)([O-])[O-]
- H(+) (MNXM1; mnx:PROTON), H, charge 1, SMILES [H+]
- ADP (MNXM40333; chebi:456216), C10H12N5O10P2, charge -3, SMILES NC1=NC=NC2=C1N=CN2[C@@H]1O[C@H](COP(=O)([O-])OP(=O)([O-])[O-])[C@@H](O)[C@H]1O
- phosphate (MNXM9; chebi:43474), HO4P, charge -2, SMILES [H]OP(=O)([O-])[O-]
- 8-methyl Nonanoic acid (MNXM13318; chebi:176811), C10H20O2, charge 0, SMILES CC(C)CCCCCCC(=O)O
- ATP (MNXM3; chebi:30616), C10H12N5O13P3, charge -4, SMILES NC1=NC=NC2=C1N=CN2[C@@H]1O[C@H](COP(=O)([O-])OP(=O)([O-])OP(=O)([O-])[O-])[C@@H](O)[C@H]1O
- CoA (MNXM727276; chebi:57287), C21H32N7O16P3S, charge -4, SMILES CC(C)(COP(=O)([O-])OP(=O)([O-])OC[C@H]1O[C@@H](N2C=NC3=C2N=CN=C3N)[C@H](O)[C@@H]1OP(=O)([O-])[O-])[C@@H](O)C(=O)NCCC(=O)NCCS

The same reaction in each source database:
- MetaCyc: 8-methylnonanoate + coenzyme A + ATP => 8-methylnonanoyl-coA + ADP + phosphate

Names: long-chain-fatty-acid--CoA ligase
EC numbers: 6.2.1.3 (long-chain-fatty-acid--CoA ligase)
Source identifiers: MetaCyc RXN-21450
MetaNetX MNXR193140
